Malonyl-CoA biosynthesis in Rippkaea orientalis (strain PCC 8801 / RF-1) (Cyanothece sp. (strain PCC 8801))

Class: Lipid metabolism

Sub-pathway: malonyl-CoA from acetyl-CoA
Step 1 of 1: Acetyl-coenzyme A carboxylase carboxyl transferase subunit alpha, gene accA (PCC8801_0910), UniProt B7JZP4, EC 2.1.3.15
  N(6)-carboxybiotinyl-L-lysyl-[protein] + acetyl-CoA = N(6)-biotinyl-L-lysyl-[protein] + malonyl-CoA [RHEA:54728]
  Location: Cytoplasm
  Function: Component of the acetyl coenzyme A carboxylase (ACC) complex. First, biotin carboxylase catalyzes the carboxylation of biotin on its carrier protein (BCCP) and then the CO(2) group is transferred by the carboxyltransferase to acetyl-CoA to form malonyl-CoA.
  Evidence for the pathway: by sequence model
